MKL1: innate immunity interactions
Curated in InnateDB. Organism: Homo sapiens.

- MKL1 interacts with CREB1 (physical association; MKL1 dna). chromatin immunoprecipitation array, lymphocyte, chronic myeloid leukemia cell line, PMID 18160048
- MKL1 interacts with EGR1 (physical association; MKL1 dna). chromatin immunoprecipitation array, monocyte, peripheral blood, PMID 19374776
- MKL1 interacts with LYL1 (physical association; MKL1 dna). chromatin immunoprecipitation array, lymphocyte, chronic myeloid leukemia cell line, PMID 18160048
- MKL1 interacts with RELA (physical association; MKL1 dna). chromatin immunoprecipitation assays, epithelial cell, cervical cancer cell line, PMID 14527995